# Hydrolytic deamination: reactions of human microbiome metabolites

Source: MiMeDB, the Microbial Metabolites Database

## Reactions (main precursor => main product)
Adenosine => Inosine; enzyme: Adenosine deaminase; found in 1 microbe, among them Escherichia coli; source PathBank
Deoxyinosine => Deoxyadenosine; enzyme: Adenosine deaminase; found in 1 microbe, among them Escherichia coli; source PathBank
Deoxyadenosine => Deoxyinosine; enzyme: Adenosine deaminase; found in 125 microbes, among them Shewanella sp. ANA-3, Mycobacterium ulcerans, Mycobacterium avium, Escherichia coli, Yersinia enterocolitica, Mycobacterium bovis, Shewanella sp. W3-18-1, Shewanella amazonensis, Mycobacterium vanbaalenii, Mycobacterium sp. KMS, Shewanella baltica, Mycobacterium sp. JLS, Shewanella loihica, Mycobacterium gilvum, Enterobacter sp. 638, Shewanella putrefaciens, Vibrio cholerae, Clostridium botulinum, Clostridium kluyveri, Mycobacterium tuberculosis, Klebsiella pneumoniae, pseudotuberculosis, Serratia proteamaculans, Shewanella pealeana, Shewanella halifaxensis, Shewanella woodyi, Mycobacterium abscessus, Mycobacterium marinum, Shigella boydii, tasmaniensis, Lactobacillus casei, Proteus mirabilis, Salmonella enterica, Streptococcus equi, Vibrio fischeri, Vibrio splendidus, Shewanella piezotolerans, Mycobacterium leprae, Edwardsiella ictaluri, Pectobacterium carotovorum, Streptococcus agalactiae, Streptococcus thermophilus, Shewanella frigidimarina, Shewanella sp. MR-4, Shewanella sp. MR-7, Clostridium perfringens, Shigella flexneri, Shewanella denitrificans, Mycobacterium sp. MCS, Shigella dysenteriae, Pseudoalteromonas haloplanktis, Shigella sonnei, Pectobacterium atrosepticum, Vibrio vulnificus, Photorhabdus luminescens, Haemophilus ducreyi, Enterococcus faecalis, Vibrio parahaemolyticus, Streptococcus mutans, Shewanella oneidensis, acetobutylicum, Streptomyces coelicolor, Lactococcus lactis; source RHEA